Candidate Homo sapiens genes, from OCR of the figure and alias matching: PTCRA

Caption: Central metabolic pathway in E. coli and the scheme for construction of tryptophan producing strains. Red arrows indicate overexpression of the relevant genes through chromosomal integration or promoter replacement. ‘X’ indicates deletion of the corresponding gene.
Paper: Central metabolic pathway modification to improve L-tryptophan production in Escherichia coli. Lihong Du, et al. Bioengineered. 2019;10(1):59-70. PMC6527064, F1
Pathway figure: Central metabolic pathway in E
